SDHAF4 (Homo sapiens): relations recorded in Comparative Toxicogenomics Database
This database curates links between chemicals and genes. Its gene-to-gene pairs are inferred by rule, often only because both genes are linked to the same chemical, so the cited papers may not show a direct effect.

SDHAF4 has its expression controlled by NOG [PMID 27188386]; TGFB1 [PMID 30165855].
SDHAF4 is affected by 17beta-estradiol [PMID 23019147, 30165855]; 4,4'-sulfonyldiphenol [PMID 27685785]; 5-aza-2'-deoxycytidine [PMID 23300844]; Lactic Acid [PMID 30851411]; N-methyl-4-phenylpyridinium [PMID 35904214]; aristolochic acid A [PMID 33212167]; benzo[a]pyrene [PMID 20106945, 21632981]; cisplatin [PMID 23300844, 27392435]; copper(II) sulfate [PMID 19549813]; cyclosporin A [PMID 20106945]; dimethyl sulfoxide [PMID 24834073]; dioxygen [PMID 24236059]; dorsomorphin [PMID 27188386]; niclosamide [PMID 36318118]; phenylmercury acetate [PMID 26272509, 27188386]; quercetin [PMID 21632981]; rotenone [PMID 29955902]; urethane [PMID 28818685]; valproic acid [PMID 23179753, 24935251, 25192806, 25979313, 26272509, 27188386 and 1 more].